Dreh PMID:23239537
Organism: Mus musculus
Type: Gene Ontology causal activity model

Activities in causal order:
1. protein binding, enabled by Dreh [physical interaction: PMID 23239537]
   input: Vim [PMID 23239537]
   is causally upstream of or within step 2 (intermediate filament organization) [mutant phenotype: PMID 23239537]

2. intermediate filament organization
   input: Vim [PMID 23239537]

3. RNA binding, enabled by Vim [physical interaction: PMID 23239537]
   input: Dreh [PMID 23239537]

4. activity of Dreh [mutant phenotype: PMID 23239537]
   is causally upstream of or within, negative effect (-) step 5 (gene expression) [mutant phenotype: PMID 23239537]

5. gene expression
   input: Vim [PMID 23239537]

6. activity of Dreh [mutant phenotype: PMID 23239537]
   is causally upstream of or within, negative effect (-) cell population proliferation [mutant phenotype: PMID 23239537] (two mouse liver cell lines: BNL-CL2 and Hepa1-6)

7. activity of Dreh [mutant phenotype: PMID 23239537]
   is causally upstream of or within, negative effect (-) cell migration [mutant phenotype: PMID 23239537] (two mouse liver cell lines: BNL-CL2 and Hepa1-6)

Gene products: Dreh, Vim